Text mining of the figure suggests these Homo sapiens genes: GRN, PLCG2, PRDX2, CTSC, SLAMF8, BDNF, GDNF

Caption: Schematic overview of CBD’s neuroprotective mechanism in Aβ-induced impairments. CBD can potentially modulate neuroinflammatory pathways, thus inhibiting inflammatory factor release and reducing synaptic damage. Concurrently, CBD augments neurotrophic factor expression, ensuring neuronal protection and ameliorating cognitive and memory deficits in AD mice. Downward arrows indicate negative regulation and upward arrows indicate positive regulation
Paper: Assessing Cannabidiol as a Therapeutic Agent for Preventing and Alleviating Alzheimer’s Disease Neurodegeneration. Long Chen, et al. Cells. 2023 Dec;12(23). PMC10705747, F6
Pathway figure: CBD’s neuroprotective mechanism in ABeta-induced impairments
